C1QTNF1 (C1q and tumor necrosis factor related protein 1)
Signalling relations curated in SPIKE. Organism: Homo sapiens.

- Interacts with: UBQLN4 (IP) [PMID 16713569]; SGTA (IP) [PMID 16189514, 16713569]